HLX (H2.0 like homeobox)
Homo sapiens, OmniPath curated transcription factor targets

Targets, with the resources that list them (7):
- BTG1 (BTG anti-proliferation factor 1): CollecTRI, DoRothEA, ExTRI, TRRUST; PMID 22897850
- CCNB1 (cyclin B1): CollecTRI, SIGNOR; PMID 20008130
- CDKN1C (cyclin dependent kinase inhibitor 1C): CollecTRI, SIGNOR; PMID 20008130
- EGR1 (early growth response 1): CollecTRI, SIGNOR; PMID 20008130
- ELK1 (ETS transcription factor ELK1): CollecTRI, SIGNOR; PMID 20008130
- JUN (Jun proto-oncogene, AP-1 transcription factor subunit): CollecTRI, SIGNOR; PMID 20008130
- PAK1 (p21 (RAC1) activated kinase 1): CollecTRI, DoRothEA, TRRUST; PMID 22897850
